Pathway figure: Astrocytes protect dopaminergic neurons against aminochrome neurotoxicity
Paper: Corrigendum: Commentary: Evaluation of Models of Parkinson's Disease. Patricia Muñoz, et al. Front Neurosci. 2016;10:320. PMC4935676, F1
Possible Homo sapiens genes, matched automatically to the figure's text: GNAL, GSTM2, SNCA, GNAS

Caption: Astrocytes protect dopaminergic neurons against aminochrome neurotoxicity. Astrocytes secrete GSTM2 which is internalized by dopaminergic neurons in order to increase their protection against aminochrome. Dopamine oxidation to neuromelanin is a harmless pathway due to the presence of DT-diaphorase and GSTM2 that prevent aminochrome-dependent neurotoxicity by inhibiting the formation of alpha-synuclein (SNCA) neurotoxic oligomers, mitochondrial dysfunction, oxidative stress, autophagy, and proteasome dysfunction and endoplasmic reticulum stress.
